lipoamide
Homo sapiens, Comparative Toxicogenomics Database, MeSH C013091

Interactions in context:
- lipoamide inhibits the reaction [Acrolein results in decreased expression of NFE2L2 protein] (PMID 18258206)
- TXNRD1 protein results in increased reduction of lipoamide (PMID 21172426)
- TXNRD2 protein results in increased reduction of lipoamide (PMID 21172426)
